Reaction catalysed:
- Cleavage of 4-deoxy-alpha-L-erythro-hex-4-enopyranuronoside oligosaccharides into 4-deoxy-alpha-L-erythro-hex-4-enopyranuronate monosaccharides
Cofactors recorded on its proteins: Zn(2+) (2)

Swiss-Prot proteins (2 in 2 organisms):
- Saccharophagus degradans (strain 2-40 / ATCC 43961 / DSM 17024): alg17C (Q21FJ0)
- Stenotrophomonas maltophilia (strain K279a): Smlt2602 (B2FSW8)

This is EC 4.2.2.26, oligo-alginate lyase.
Other names: exo-oligoalginate lyase; oligoalginate lyase
Class: Lyases (EC 4.-.-.-) > Carbon-oxygen lyases (EC 4.2.-.-) > Acting on polysaccharides (EC 4.2.2.-)
Comments:
- The enzyme degrades unsaturated oligosaccharides produced by the action of alginate lyases (EC 4.2.2.3 and EC 4.2.2.11) on alginate, by repeatedly removing the unsaturated residue from the non-reducing end until only unsaturated monosaccharides are left.
- The enzyme catalyzes a beta-elimination reaction, generating a new unsaturated non-reducing end after removal of the pre-existing one.
